# TNFSF13
Organism: Homo sapiens
Protein name: Tumor necrosis factor ligand superfamily member 13

Receptors in cell-cell communication lists:
1. TNFRSF17 (Tumor necrosis factor receptor superfamily member 17): listed by Baccin 2019 (via LIANA), CellChatDB (via LIANA), CellChatDB v2, CellPhoneDB (via LIANA), CellPhoneDB v5, CellTalkDB, Cellinker (via LIANA), ConnectomeDB2025, EMBRACE (via LIANA), Guide to Pharmacology (via LIANA), HPMR (via LIANA), ICELLNET (via LIANA), ICELLNET v2, Kirouac 2010 (via LIANA), LIANA consensus, LRdb, NicheNet v1, NicheNet v2, OmniPath ligrecextra, Qiao 2014, Ramilowski 2015, connectomeDB2020, iTALK; APRIL signalling; secreted signaling; KEGG: hsa04060; Signaling by Tumor necrosis factor; ligand-receptor; Cytokine: TNF; plasma membrane; secreted ligand; literature supported; stimulation; PMID 11239407, 14764606, 10973284, 15846369, 30819903
2. TNFRSF13B (Tumor necrosis factor receptor superfamily member 13B): listed by Baccin 2019 (via LIANA), CellChatDB (via LIANA), CellChatDB v2, CellPhoneDB (via LIANA), CellPhoneDB v5, CellTalkDB, Cellinker (via LIANA), ConnectomeDB2025, EMBRACE (via LIANA), HPMR (via LIANA), ICELLNET (via LIANA), ICELLNET v2, LIANA consensus, LRdb, NicheNet v1, NicheNet v2, OmniPath ligrecextra, Qiao 2014, Ramilowski 2015, connectomeDB2020, iTALK; APRIL signalling; secreted signaling; KEGG: hsa04060; Signaling by Tumor necrosis factor; ligand-receptor; Cytokine: TNF; plasma membrane; secreted ligand; literature supported; stimulation; PMID 11239407, 10956646, 17145710
3. FAS (Tumor necrosis factor receptor superfamily member 6): listed by Baccin 2019 (via LIANA), CellPhoneDB (via LIANA), CellTalkDB, Cellinker (via LIANA), ConnectomeDB2025, EMBRACE (via LIANA), LIANA consensus, LRdb, NicheNet v1, NicheNet v2, OmniPath ligrecextra, Qiao 2014, Ramilowski 2015, connectomeDB2020, iTALK; plasma membrane; secreted ligand; literature supported; predicted; PMID 10706119
4. TNFRSF14 (Tumor necrosis factor receptor superfamily member 14): listed by Baccin 2019 (via LIANA), CellPhoneDB (via LIANA), CellTalkDB, Cellinker (via LIANA), ConnectomeDB2025, EMBRACE (via LIANA), LIANA consensus, LRdb, NicheNet v1, NicheNet v2, OmniPath ligrecextra, Qiao 2014, Ramilowski 2015, connectomeDB2020, iTALK; plasma membrane; secreted ligand; literature supported; predicted; PMID 10706119
5. TNFRSF1A (Tumor necrosis factor receptor superfamily member 1A): listed by Baccin 2019 (via LIANA), CellPhoneDB (via LIANA), CellTalkDB, Cellinker (via LIANA), ConnectomeDB2025, EMBRACE (via LIANA), LIANA consensus, LRdb, NicheNet v1, NicheNet v2, OmniPath ligrecextra, Qiao 2014, Ramilowski 2015, connectomeDB2020, iTALK; plasma membrane; secreted ligand; literature supported; predicted; PMID 10706119
6. SDC2 (Syndecan-2): listed by Baccin 2019 (via LIANA), CellTalkDB, Cellinker (via LIANA), EMBRACE (via LIANA), ICELLNET v2, LIANA consensus, LRdb, NicheNet v1, NicheNet v2, OmniPath ligrecextra, Ramilowski 2015, connectomeDB2020, iTALK; plasma membrane; secreted ligand; literature supported; predicted; PMID 15846369
7. TNFRSF11B (Tumor necrosis factor receptor superfamily member 11B): listed by Baccin 2019 (via LIANA), CellTalkDB, Cellinker (via LIANA), EMBRACE (via LIANA), LIANA consensus, LRdb, NicheNet v1, NicheNet v2, OmniPath ligrecextra, Qiao 2014, Ramilowski 2015, connectomeDB2020, iTALK; plasma membrane; secreted ligand; literature supported; predicted; PMID 10706119
8. SDC1 (Syndecan-1): listed by ConnectomeDB2025; PMID 15846369